Automatic matches of the figure's words to Mus musculus gene names (unchecked): ras, Raf1, Myc

Caption: . The proposed model for the regulatory mechanism of HIF-2α in hPMSCs through the MAPK/ERK pathway.
Paper: Hypoxia-inducible factor-2 alpha promotes the proliferation of human placenta-derived mesenchymal stem cells through the MAPK/ERK signaling pathway. Chengxing Zhu, et al. Sci Rep. 2016;6:35489. PMC5073233, F7
Pathway figure: Hypoxia-inducible factor-2 alpha promotes the proliferation of human placenta-derived mesenchymal stem cells through the MAPK/ERK signaling pathway
